Pathway figure: Establishment and Dysfunction of the Blood-Brain Barrier
Paper: Establishment and Dysfunction of the Blood-Brain Barrier. Zhen Zhao, et al. Cell. ;163(5):1064-1078. PMC4655822, F5

Caption: AD genetics, vascular factors, environment and lifestyle can independently and/or synergistically lead to cere-brovascular injuries including BBB dysfunction, pericyte degeneration and cerebral blood flow reductions (oli-gemia), initiating a cascade of events that can either 1) directly cause neuronal injury and damage independently of Aβ (Hit 1, blue), and/or 2) accelerate the Aβ-dependent neurodegeneration (Hit 2, red). In the Aβ-dependent pathway, BBB dysfunction leads to faulty clearance of Aβ from brain, whereas reduced brain perfusion increases Aβ production, both causing Aβ accumulation in the brain. Reduced brain perfusion (Hit 1) and elevated levels of Aβ (Hit 2) can independently and/or synergistically lead to Tau hyperphosphorylation (p-Tau) and formation of filamentous Tau pathology. Additionally, the two hits can exacerbate neuroinflammation.
